# Alendronic acid
KEGG compound C07752
Also called: Alendronate; (4-Amino-1-hydroxybutylidene)bisphosphonic acid

Properties
  Formula: C4H13NO7P2
  Exact mass: 249.0167
  Mol weight: 249.10

Comment
  Same as: D07119

Cross-references
  CAS: 66376-36-1
  PubChem: 9954
  ChEBI: 2567
  PDB-CCD: 212[PDBj] AHD[PDBj]
  J-GLOBAL: J363.022F
